This figure illustrates novel pharmacological agents targeting the renin–angiotensin–aldosterone system and their mechanisms of action
Special Issue: “Pharmacological Strategies and Molecular Mechanisms Associated with the Novel Nephroprotective Treatments”. Michele Provenzano, et al. Int J Mol Sci. 2025 Oct;26(19). PMC12524769, F1

This figure illustrates novel pharmacological agents targeting the renin–angiotensin–aldosterone system and their mechanisms of action. Angiotensin II type 1-receptor blockers (ARBs) inhibit angiotensin II from binding to its type 1 receptor (AT1-R), thus counteracting its primary effects. Angiotensin II type 1-receptor–neprilysin inhibitors (ARNIs) combine the action of an ARB, i.e., blocking AT1-R, with the inhibition of neprilysin. Aminopeptidase A inhibitors (APAis) prevent aminopeptidase A (APA) from converting angiotensin II into angiotensin III. Mineralocorticoid-receptor antagonists (MRAs) block the mineralocorticoid receptor (MR), which is where aldosterone normally binds to induce increased sodium and water reabsorption. Additionally, Endothelin-receptor antagonists (ERAs) act by blocking the binding of the vasoconstrictive Endothelin-1 (ET-1) to Endothelin-receptors A and/or B on smooth muscle cells. The pathway targeted by this mechanism is related to, but distinct from, direct RAAS cascade
